2,2',3,4',5',6-hexachlorobiphenyl
Homo sapiens, Comparative Toxicogenomics Database, MeSH C120129

2,2',3,4',5',6-hexachlorobiphenyl results in increased expression of mRNA:
- CYP11A1, CYP11B1, CYP11B2, CYP19A1, CYP21A2, HSD17B1, HSD3B1, HSD3B2 (PMID 16216300)

2,2',3,4',5',6-hexachlorobiphenyl metabolite results in increased expression of mRNA:
- CYP19A1 (PMID 16216300)

2,2',3,4',5',6-hexachlorobiphenyl results in increased activity of protein:
- NR1I3 (PMID 26231822)

Interactions in context:
- 2,2',3,4',5',6-hexachlorobiphenyl metabolite inhibits the reaction [2,2',3,4',5',6-hexachlorobiphenyl results in increased expression of CYP11B1 mRNA] (PMID 16216300)
- 2,2',3,4',5',6-hexachlorobiphenyl metabolite inhibits the reaction [2,2',3,4',5',6-hexachlorobiphenyl results in increased expression of HSD17B1 mRNA] (PMID 16216300)
- 2,2',3,4',5',6-hexachlorobiphenyl metabolite inhibits the reaction [2,2',3,4',5',6-hexachlorobiphenyl results in increased expression of HSD3B1 mRNA] (PMID 16216300)
- 2,2',3,4',5',6-hexachlorobiphenyl metabolite inhibits the reaction [2,2',3,4',5',6-hexachlorobiphenyl results in increased expression of HSD3B2 mRNA] (PMID 16216300)
